Protein hydrolysate (USP)
KEGG drug D05643
Also called: Parenamine (TN)

Efficacy
- Replenisher (fluid and nutrient)

Classification
- Anatomical Therapeutic Chemical (ATC) classification > B BLOOD AND BLOOD FORMING ORGANS > B05 BLOOD SUBSTITUTES AND PERFUSION SOLUTIONS > B05B I.V. SOLUTIONS > B05BA Solutions for parenteral nutrition > B05BA04 Protein hydrolysates

Comment
- ATC code: B05BA04

Cross-references
- CAS: 9015-54-7
- PubChem: 47207305
